Supramolecular organizing centers at the interface of inflammation and neurodegeneration
Supramolecular organizing centers at the interface of inflammation and neurodegeneration. Petra Sušjan-Leite, et al. Front Immunol. 2022;13:940969. PMC9377691, F3

Sensing of nucleic acids by RLR-MAVS and cGAS-STING pathway. Retinoic acid-inducible gene-I (RIG-I) and melanoma differentiation-associated gene 5 (MDA5) are RIG-I-like receptors (RLR) that recognize cytosolic dsRNA and ssRNA. RLR filaments that form CARD tetramers associate with the CARD domain of mitochondrial antiviral signaling protein (MAVS) that is localized on the mitochondrial membrane and trigger its polymerization. Recruitment of TRAFs results in activation of transcription factors interferon regulatory factor 3 (IRF3) and nuclear factor-κB (NF-κB). Cyclic GMP–AMP synthase (cGAS) is a cytosolic dsDNA sensor, and when activated, cGAS catalyzes the formation of cGAMP that binds to stimulator of interferon genes (STING) residing on the endoplasmic reticulum (ER). Upon oligomerization, STING traffics from ER to Golgi apparatus (GA) leading to activation of transcription of proinflammatory cytokines such as IL-6, tumor necrosis factor (TNF) TNFα, and type I interferons (IFN).

Text mining of the figure suggests these Homo sapiens genes: MAVS, TRAF6, CGAS, TRAF3, TBK1, IRF3
